phloridzin biosynthesis

Source: MetaCyc pathway diagram

Identifier: PWY-6515

Processes:
1. 4-coumaroyl-CoA + NADPH + H+ => dihydro-4-coumaroyl-CoA + NADP+
   catalysed by: 4-coumaroyl-CoA reductase
2. 3 malonyl-CoA + 3 H+ + dihydro-4-coumaroyl-CoA => 4 coenzyme A + 3 CO2 + phloretin
   catalysed by: MdCHS
3. UDP-α-D-glucose + phloretin => UDP + phlorizin
   catalysed by: phloretin UDP-glycosyltransferase
